Organism: Cytophaga hutchinsonii (strain ATCC 33406 / DSM 1761 / CIP 103989 / NBRC 15051 / NCIMB 9469 / D465)

Sub-pathway: (S)-tetrahydrodipicolinate from L-aspartate
Step 3 of 4: 4-hydroxy-tetrahydrodipicolinate synthase, gene dapA (CHU_1312), UniProt Q11VI2, EC 4.3.3.7
  L-aspartate 4-semialdehyde + pyruvate = (2S,4S)-4-hydroxy-2,3,4,5-tetrahydrodipicolinate + H2O + H(+) [RHEA:34171]
  Location: Cytoplasm
  Function: Catalyzes the condensation of (S)-aspartate-beta-semialdehyde [(S)-ASA] and pyruvate to 4-hydroxy-tetrahydrodipicolinate (HTPA).
  Evidence for the pathway: by sequence model

Pathway: L-lysine biosynthesis via DAP pathway (amino-acid biosynthesis) in Cytophaga hutchinsonii (strain ATCC 33406 / DSM 1761 / CIP 103989 / NBRC 15051 / NCIMB 9469 / D465).
